Caption: Proposed pathway for the interaction between estrogen receptor (ER)α and growth factor (GF) and growth factor receptor (GFR) signaling pathways and regulation by estradiol (E2) and progesterone (P4). MAPK, mitogen-activated protein kinase. Reprinted, with permission, from Hermon TL, Moore AB, Yu L, et al. Estrogen receptor alpha (ERalpha) phospho-serine-118 is highly expressed in human uterine leiomyomas compared to matched myometrium. Virchows Arch 2008;453(6):557–569.)
Paper: Receptor Tyrosine Kinases and Their Hormonal Regulation in Uterine Leiomyoma. Linda Yu, et al. Semin Reprod Med. ;28(3):250-259. PMC3183573, Figure 5
Pathway figure: Proposed pathway for the interaction between estrogen receptor (ER)A and growth factor (GF) and growth factor receptor (GFR) signaling pathways and regulation by estradiol (E2) and progesterone (P4)
